3-acetamido-3,6-dideoxy-alpha-D-galactopyranose (cpd24074) in ModelSEED biochemistry

formula C8H15NO5, charge 0, mass 205.0; SMILES CC(=O)N[C@H]1[C@@H](O)[C@@H](C)O[C@H](O)[C@@H]1O; InChIKey RYBXQOZDCIIAKT-MMQOHUQSSA-N

Synonyms: 3-N-acetyl-D-fucosamine; 3-N-acetyl-alpha-D-fucosamine; 3-acetamido-3,6-dideoxy-alpha-D-galactose; 3-acetamido-3-deoxy-alpha-D-fucose; 3-acetamido-D-fucose; 3-acetamido-alpha-D-fucose; D-Fuc3NAc; Fuc3NAc

MetaCyc CPD-13886

Formed in:
- H2O [inside] + ATP [inside] + 3-acetamido-3,6-dideoxy-alpha-D-galactopyranose [outside] => ADP [inside] + Phosphate [inside] + H+ [inside] + 3-acetamido-3,6-dideoxy-alpha-D-galactopyranose [inside] (rxn18413, EC 3.6.3.17)